Left side:
- sphinganine [sphinganine(1+)]: CHEBI:57817; formula C18H40NO2, charge 1; SMILES CCCCCCCCCCCCCCC[C@@H](O)[C@@H]([NH3+])CO
- O2 [dioxygen]: CHEBI:15379; formula O2, charge 0; SMILES O=O
- 2 x Fe(II)-[cytochrome b5]: GENERIC:10438; reactive part Fe(2+) (CHEBI:29033)
- 2 x H(+) [hydron]: CHEBI:15378; formula H, charge 1; SMILES [H+]
Right side:
- (4R)-hydroxysphinganine [phytosphingosine(1+)]: CHEBI:64124; formula C18H40NO3, charge 1; SMILES CCCCCCCCCCCCCC[C@@H](O)[C@@H](O)[C@@H]([NH3+])CO
- H2O [water]: CHEBI:15377; formula H2O, charge 0; SMILES O
- 2 x Fe(III)-[cytochrome b5]: GENERIC:10439; reactive part Fe(3+) (CHEBI:29034)
Reaction SMILES (left to right): CCCCCCCCCCCCCCC[C@@H](O)[C@@H]([NH3+])CO.[Fe+2].[Fe+2].O=O.[H+].[H+]>>CCCCCCCCCCCCCC[C@@H](O)[C@@H](O)[C@@H]([NH3+])CO.[Fe+3].[Fe+3].[H]O[H]
Status: approved, chemically balanced.

Enzymes curated in Swiss-Prot (1 proteins, 1 organisms):
- Saccharomyces cerevisiae (strain ATCC 204508 / S288c) (Baker's yeast): SUR2, Sphingolipid C4-hydroxylase SUR2 (P38992; physiological direction left-to-right; experimental; PMID:9556590)

Literature: PMID:9556590, PMID:12069845

These participants make up RHEA:33519: sphinganine + 2 Fe(II)-[cytochrome b5] + O2 + 2 H(+) = (4R)-hydroxysphinganine + 2 Fe(III)-[cytochrome b5] + H2O
Cross-references: MetaCyc RXN3O-1380; KEGG R06525
